EC 2.3.1.B41: protein-long-chain fatty-acyl-lysine deacylase (NAD+) (BRENDA) (part 5 of 5)
Reaction: NAD+ + [protein]-N6-palmitoyl-L-lysine = nicotinamide + [protein]-L-lysine + 2'-O-palmitoyl-ADP ribose

Temperature optimum:
- 25 °C (assay at); Homo sapiens [You 2018]
- 25-37 °C (assay at); Homo sapiens [You 2017]
- 37 °C (assay at); Plasmodium falciparum, Homo sapiens, Archaeoglobus fulgidus [Zhu 2012, Merrick 2007, Kokkonen 2014, Jiang 2013, Fischer 2012, Klein 2020, Sociali 2019b]
- 50 °C (assay at); Archaeoglobus fulgidus [Ringel 2014]

Crystal structure:
- analysis of in silico cocrystal structure of SIRT6 bound to ADP-ribose and a H3K9 myristoylated peptide, PDB ID 3ZG6; Homo sapiens [Ferrer 2018]
- crystals are grown by hanging drop method, structures of the enzyme bound to nictotinamide are determined from a single crystal diffracting to 2.4 A resolution. The structures show that free nicotinamide binds in a conserved pocket that participates in NAD+ binding and catalysis; Archaeoglobus fulgidus [Avalos 2005]
- hanging drop vapor diffusion at 20°C. Crystal structures in complex with ADP-ribose and the non-hydrolyzable analog of O-acetyl-ADP-ribose, 2'-N-acetyl-ADP-ribose; Homo sapiens [Pan 2011]
- hanging drop vapor diffusion method at 18°C, crystal structure of Sirt6 in complex with a histone H3 K9 myristoyl peptide and ADPribose at 2.2 A resolution; Homo sapiens [Jiang 2013]
- hanging drop vapor diffusion method, cocrystal of enzyme with [histone H3 peptide]-N6-myristoyl-L-lysine; Plasmodium falciparum [Zhu 2012]
- purified recombinant Sirt6 in complex with UBCS compounds, hanging drop vapour diffusion method, mixing of 10 mg/ml Sirt6-13-308, and 10 mM ADP-ribose at 20°C in with reservoir solution comtaining 1.6 M (NH4)2SO4, 10% PEG 400, and Bis-Tris, pH 5.7, crystals appear within 24 h and are subsequently soaked by adding 100 mM UBCS compound, incubation for one week, X-ray diffraction structure determination and analysis at 1.87-2.10 A resolution, molecular replacement using the protein part of a Sirt6/ADP-ribose structure (PDB code 3K35) as a search model, modeling; Homo sapiens [You 2017]
- Sirt6/ADP-ribose/trichostatin A complex, hanging drop vapor diffusion method, 10 mg/ml purified recombinant protein Sirt6 and 10 mM ADP-ribose in 50 mM Na-phosphate buffer, pH 7.5, 0.6 mM DTT, and 5% DMSO are mixed with an equal volume of reservoir solution containing 1.6 M (NH4)2SO4, 10% PEG 400, and Bis-Tris buffer, pH 5.7, at 20°C, X-ray diffraction structure determination and analysis at 1.70 A resolution, molecular replacement using a Sirt6/ADP-ribose structure (PDB ID 3K35) as search model, modeling; Homo sapiens [You 2018]
- vapor diffusion at 20°C, crystal structure of the enzyme bound to KGLGKGGA(N6-myristoyl)KRHRKW; Archaeoglobus fulgidus [Ringel 2014]

Cloning:
- expressed in Escherichia coli BL21(DE3) and NIH-3T3 cells; Homo sapiens [Zhang 2016]
- expressed in Escherichia coli BL21(DE3) cells; Homo sapiens [Rahnasto-Rilla 2016]
- expressed in Escherichia coli with a C-terminal His6 tag and an N-terminal T7 tag; Plasmodium falciparum [Merrick 2007]
- expressed in HEK-293 cells; Homo sapiens [Hu 2015]
- expressed in HEK-293T cells; Mus musculus [Hwang 2015]
- expression analysis of wild-type SIRT6flox/flox gene; Mus musculus [Cui 2017]
- expression in Escherichia coli; Archaeoglobus fulgidus, Homo sapiens [Avalos 2005, Gil 2013]
- gene SIRT&, quantitative RT-PCR enzyme expression analysis; Homo sapiens [Han 2019]
- gene SIRT6, His-tagged full-length Sirt6 (residues 1-355) in pQE80L.1 vector is expressed in Escherichia coli strain M15[pREP4] and His-tagged Sirt6(13-308) in vector pET151-D-TOPO in Escherichia coli strain Rosetta2 (DE3) pLysS; Homo sapiens [You 2018]
- gene SIRT6, real-time PCR enzyme expression analysis; Homo sapiens, Mus musculus [Jin 2020]
- gene SIRT6, real-time reverse transcription PCR expression analysis; Homo sapiens [Zhang 2019]
- gene SIRT6, recombinant expression of FLAG-tagged SIRT6 in HEK293 cells, co-expression of Myc-tagged PER2, recombinant expression of FLAG-tagged SIRT6 mutant H133Y in HEK-293 cells, quantitative RT-PCR enzyme expressin analysis; Mus musculus [Sun 2019]
- gene SIRT6, recombinant expression of N-terminally His-tagged human Sirt6 using vector pQE80L.1 (internal pQE80 derivative with TEV cleavage site) in Escherichia coli M15[pREP4] (construct 1-355) or vector pET151-D-TOPO in Escherichia coli Rosetta2 (DE3) pLysS (shortened constructs); Homo sapiens [You 2017]
- gene SIRT6, recombinant overexpression in astrocytes; Homo sapiens [Harlan 2019]
- gene SIRT6, recombinant overexpression of wild-type SIRT6 and catalytically inactive SIRT6 mutant H133Y using retroviral transduction in BxPC-3 and MCF-7 cells; Homo sapiens [Sociali 2019a]
- gene SIRT6, transient overexpression of FLAG-tagged SIRT6 in HeLa cells, quantitative reverse transcription PCR enzyme expression analysis; Homo sapiens [Hu 2018]
- SIRT6 overexpression in terminally differentiated cortical and hippocampal neurons, mediated by a neuron-specific recombinant adeno-associated virus, downregulates cell viability under oxidative stress condition; Mus musculus [Cardinale 2015]

Purification:
- glutathione agarose column chromatography; Homo sapiens [Rahnasto-Rilla 2016]
- recombinant FLAG-tagged SIRT6 and Myc-tagged PER2 co-purify from HEK293 cells; Mus musculus [Sun 2019]
- recombinant His-tagged enzyme from Escherichia coli by nickel affinity chromatography, tag cleavage by TEV protease, reverse affinity chromatography, action exchange chromatography, and gel filtration; Homo sapiens [You 2018]
- recombinant N-terminally His-tagged human Sirt6 using from Escherichia coli by metal affinity chromatography, cation exchange chromatography, and gel filtration; Homo sapiens [You 2017]

Application:
- medicine (PfSir2A inhibitors may have therapeutic value in malaria treatment); Plasmodium falciparum [Zhu 2012, Merrick 2007]
- medicine (SIRT6 and its downstream signaling can be targeted in Alzheimer's disease and age related neurodegeneration); Homo sapiens [Kaluski 2017]
- medicine (SIRT6 as a potential therapeutic target to prevent astrocyte-mediated motor neuron death in amyotrophic lateral sclerosis (ALS)); Homo sapiens [Harlan 2019]
- medicine (small molecule activators for the human sirtuins Sirt1-7 are sought as chemical tools and potential therapeutics, such as for cancer); Homo sapiens [You 2017]
- medicine (the enzyme is a potential therapeutic target for therapy of cancer and other metabolic diseases); Homo sapiens, Mus musculus [Chang 2020]
- medicine (the enzyme is a therapeutic target for ovarian cancer therapy); Homo sapiens [Zhang 2015]
- medicine (the oncogenic role of SIRT6 in skin cancer suggest SIRT6 as a potential target for developing chemopreventive strategies to reduce the skin cancer); Homo sapiens [Ming 2014]

Names used:
- cf. EC 2.3.1.286; Homo sapiens [Gao 2018]
- see also EC 2.3.1.286; Homo sapiens, Mus musculus [Chang 2020]
- ADP-ribosyl transferase; Homo sapiens, Mus musculus [Chang 2020]
- chromatin deacylase; Homo sapiens, Mus musculus [Chang 2020]
- deacetylase sirtuin 6; Homo sapiens [Cai 2020]
- deacylase; Homo sapiens, Mus musculus [Chang 2020]
- histone deacetylase; Homo sapiens, Mus musculus [Kaluski 2017, Garcia-Peterson 2017, Ferrer 2018, Fan 2019, Hu 2018, Chang 2020, Samant 2017]
- histone deacetylase sirtuin 6; Homo sapiens [Klein 2020]
- NAD+-dependent deacylase; Homo sapiens [Harlan 2019]
- NAD+-dependent lysine deacylase; Homo sapiens, Mus musculus [Samant 2017]
- NAD-dependent protein deacetylase sirtuin-6 (UniProt); Homo sapiens [You 2017, Klein 2020, Zhang 2019]
- nicotinamide adenine dinucleotide-dependent deacetylase; Homo sapiens, Mus musculus [Jin 2020]
- protein-long-chain fatty-acyl-lysine deacylase; Homo sapiens [Cea 2016]
- Sir2A; Plasmodium falciparum, Homo sapiens [Zhu 2012, Merrick 2007, Cea 2016]
- Sir2Af2; Archaeoglobus fulgidus [Avalos 2005, Fischer 2012, Ringel 2014]
- SIRT6; Homo sapiens, Mus musculus, Rattus norvegicus, Bos taurus [Chen 2014, Liu 2014, Ming 2014, Kokkonen 2014, Wu 2014, Pan 2011, Feldman 2013, Jedrusik-Bode 2013, Jiang 2013, Cardinale 2015, Ardestani 2012, Silberman 2014, Cea 2016, Hwang 2015, Feng 2015, Rahnasto-Rilla 2016, Zhang 2015, Maksin-Matveev 2015, Hu 2015, Etchegaray 2015, Zhang 2016, Tasselli 2016, Liu 2016, Tian 2015, Cui 2017]
- SIRT6; further papers [You 2017, Hong 2020, Kaluski 2017, Pan 2016, Jin 2020, Sociali 2019a, Harlan 2019, Garcia-Peterson 2017, Ferrer 2018, Fan 2019, Klein 2020, Zhang 2019, You 2018, Cai 2020, Han 2019, Sociali 2019b, Hu 2018, Chang 2020, Samant 2017, Gao 2018]
- Sirt6 deacetylase; Mus musculus [Sun 2019]
- SIRT6 deacylase; Homo sapiens [Sociali 2019b]
- sirtuin 6; Homo sapiens, Mus musculus [Liu 2014, Feldman 2013, Jiang 2013, Cardinale 2015, Ardestani 2012, Silberman 2014, Hwang 2015, Feng 2015, Rahnasto-Rilla 2016, Maksin-Matveev 2015, Hu 2015, Etchegaray 2015, Zhang 2016, Cui 2017, You 2017, Jin 2020, Klein 2020, Zhang 2019, Hu 2018, Gao 2018]
- sirtuin-6; Rattus norvegicus, Homo sapiens [Tian 2015, You 2018]
- Sirtuin6; Homo sapiens, Mus musculus [Fan 2019, Cai 2020, Han 2019]

References:
[Zhu 2012] Zhu, A.Y.; Zhou, Y.; Khan, S.; Deitsch, K.W.; Hao, Q.; Lin, H. Plasmodium falciparum Sir2A preferentially hydrolyzes medium and long chain fatty acyl lysine (2012), ACS Chem. Biol., 7, 155-159.
[Chen 2014] Chen, X.; Hao, B.; Liu, Y.; Dai, D.; Han, G.; Li, Y.; Wu, X.; Zhou, X.; Yue, Z.; Wang, L.; Cao, Y.; Liu, J. The histone deacetylase SIRT6 suppresses the expression of the RNA-binding protein PCBP2 in glioma (2014), Biochem. Biophys. Res. Commun., 446, 364-369.
[Liu 2014] Liu, R.; Liu, H.; Ha, Y.; Tilton, R.G.; Zhang, W. Oxidative stress induces endothelial cell senescence via downregulation of Sirt6 (2014), Biomed Res. Int., 2014, 902842.
[Ming 2014] Ming, M.; Han, W.; Zhao, B.; Sundaresan, N.R.; Deng, C.X.; Gupta, M.P.; He, Y.Y. SIRT6 promotes COX-2 expression and acts as an oncogene in skin cancer (2014), Cancer Res., 74, 5925-5933.
[Merrick 2007] Merrick, C.J.; Duraisingh, M.T. Plasmodium falciparum Sir2: an unusual sirtuin with dual histone deacetylase and ADP-ribosyltransferase activity (2007), Eukaryot. Cell, 6, 2081-291.
[Kokkonen 2014] Kokkonen, P.; Rahnasto-Rilla, M.; Mellini, P.; Jarho, E.; Lahtela-Kakkonen, M.; Kokkola, T. Studying SIRT6 regulation using H3K56 based substrate and small molecules (2014), Eur. J. Pharm. Sci., 63, 71-76.
[Wu 2014] Wu, M.; Dickinson, S.I.; Wang, X.; Zhang, J. Expression and function of SIRT6 in muscle invasive urothelial carcinoma of the bladder (2014), Int. J. Clin. Exp. Pathol., 7, 6504-6513.
[Pan 2011] Pan, P.W.; Feldman, J.L.; Devries, M.K.; Dong, A.; Edwards, A.M.; Denu, J.M. Structure and biochemical functions of SIRT6 (2011), J. Biol. Chem., 286, 14575-14587.
[Feldman 2013] Feldman, J.L.; Baeza, J.; Denu, J.M. Activation of the protein deacetylase SIRT6 by long-chain fatty acids and widespread deacylation by mammalian sirtuins (2013), J. Biol. Chem., 288, 31350-31356.
[Jedrusik-Bode 2013] Jedrusik-Bode, M.; Studencka, M.; Smolka, C.; Baumann, T.; Schmidt, H.; Kampf, J.; Paap, F.; Martin, S.; Tazi, J.; Müller, K.M.; Krüger, M.; Braun, T.; Bober, E. The sirtuin SIRT6 regulates stress granule formation in C. elegans and mammals (2013), J. Cell Sci., 126, 5166-5177.
[Avalos 2005] Avalos, J.L.; Bever, K.M.; Wolberger, C. Mechanism of sirtuin inhibition by nicotinamide: altering the NAD(+) cosubstrate specificity of a Sir2 enzyme (2005), Mol. Cell, 17, 855-868.
[Jiang 2013] Jiang, H.; Khan, S.; Wang, Y.; Charron, G.; He, B.; Sebastian, C.; Du, J.; Kim, R.; Ge, E.; Mostoslavsky, R.; Hang, H.C.; Hao, Q.; Lin, H. SIRT6 regulates TNF-alpha secretion through hydrolysis of long-chain fatty acyl lysine (2013), Nature, 496, 110-113.
[Cardinale 2015] Cardinale, A.; de Stefano, M.C.; Mollinari, C.; Racaniello, M.; Garaci, E.; Merlo, D. Biochemical characterization of sirtuin 6 in the brain and its involvement in oxidative stress response (2015), Neurochem. Res., 40, 59-69.
[Gil 2013] Gil, R.; Barth, S.; Kanfi, Y.; Cohen, H.Y. SIRT6 exhibits nucleosome-dependent deacetylase activity (2013), Nucleic Acids Res., 41, 8537-8545.
[Ardestani 2012] Ardestani, P.M.; Liang, F. Sub-cellular localization, expression and functions of Sirt6 during the cell cycle in HeLa cells (2012), Nucleus, 3, 442-451.
[Fischer 2012] Fischer, F.; Gertz, M.; Suenkel, B.; Lakshminarasimhan, M.; Schutkowski, M.; Steegborn, C. Sirt5 deacylation activities show differential sensitivities to nicotinamide inhibition (2012), PLoS One, 7, e45098.
[Silberman 2014] Silberman, D.M.; Ross, K.; Sande, P.H.; Kubota, S.; Ramaswamy, S.; Apte, R.S.; Mostoslavsky, R.; PLoS One 9, e98831 (2014) SIRT6 is required for normal retinal function
[Ringel 2014] Ringel, A.E.; Roman, C.; Wolberger, C. Alternate deacylating specificities of the archaeal sirtuins Sir2Af1 and Sir2Af2 (2014), Protein Sci., 23, 1686-1697.
[Cea 2016] Cea, M.; Cagnetta, A.; Adamia, S.; Acharya, C.; Tai, Y.T.; Fulciniti, M.; Ohguchi, H.; Munshi, A.; Acharya, P.; Bhasin, M.K.; Zhong, L.; Carrasco, R.; Monacelli, F.; Ballestrero, A.; Richardson, P.; Gobbi, M.; Lemoli, R.M.; Munshi, N.; Hideshima, T.; Nencioni, A.; Chauhan, D.; Anderson, K.C. Evidence for a role of the histone deacetylase SIRT6 in DNA damage response of multiple myeloma cells (2016), Blood, 127, 1138-1150.
[Hwang 2015] Hwang, B.J.; Jin, J.; Gao, Y.; Shi, G.; Madabushi, A.; Yan, A.; Guan, X.; Zalzman, M.; Nakajima, S.; Lan, L.; Lu, A.L. SIRT6 protein deacetylase interacts with MYH DNA glycosylase, APE1 endonuclease, and Rad9-Rad1-Hus1 checkpoint clamp (2015), BMC Mol. Biol., 16, 12.
[Feng 2015] Feng, X.X.; Luo, J.; Liu, M.; Yan, W.; Zhou, Z.Z.; Xia, Y.J.; Tu, W.; Li, P.Y.; Feng, Z.H.; Tian, D.A. Sirtuin 6 promotes transforming growth factor-beta1/H2O2/HOCl-mediated enhancement of hepatocellular carcinoma cell tumorigenicity by suppressing cellular senescence (2015), Cancer Sci., 106, 559-566.
[Rahnasto-Rilla 2016] Rahnasto-Rilla, M.; Kokkola, T.; Jarho, E.; Lahtela-Kakkonen, M.; Moaddel, R. N-acylethanolamines bind to SIRT6 (2016), ChemBioChem, 17, 77-81.
[Zhang 2015] Zhang, J.; Yin, X.J.; Xu, C.J.; Ning, Y.X.; Chen, M.; Zhang, H.; Chen, S.F.; Yao, L.Q. The histone deacetylase SIRT6 inhibits ovarian cancer cell proliferation via down-regulation of Notch 3 expression (2015), Eur. Rev. Med. Pharmacol. Sci., 19, 818-824.
[Maksin-Matveev 2015] Maksin-Matveev, A.; Kanfi, Y.; Hochhauser, E.; Isak, A.; Cohen, H.Y.; Shainberg, A. Sirtuin 6 protects the heart from hypoxic damage (2015), Exp. Cell Res., 330, 81-90.
[Hu 2015] Hu, S.; Liu, H.; Ha, Y.; Luo, X.; Motamedi, M.; Gupta, M.P.; Ma, J.X.; Tilton, R.G.; Zhang, W. Posttranslational modification of Sirt6 activity by peroxynitrite (2015), Free Radic. Biol. Med., 79, 176-185.
[Etchegaray 2015] Etchegaray, J.P.; Chavez, L.; Huang, Y.; Ross, K.N.; Choi, J.; Martinez-Pastor, B.; Walsh, R.M.; Sommer, C.A.; Lienhard, M.; Gladden, A.; Kugel, S.; Silberman, D.M.; Ramaswamy, S.; Mostoslavsky, G.; Hochedlinger, K.; Goren, A.; Rao, A.; Mostoslavsky, R. The histone deacetylase SIRT6 controls embryonic stem cell fate via TET-mediated production of 5-hydroxymethylcytosine (2015), Nat. Cell Biol., 17, 545-557.
[Zhang 2016] Zhang, X.; Khan, S.; Jiang, H.; Antonyak, M.A.; Chen, X.; Spiegelman, N.A.; Shrimp, J.H.; Cerione, R.A.; Lin, H. Identifying the functional contribution of the defatty-acylase activity of SIRT6 (2016), Nat. Chem. Biol., 12, 614-620.
[Tasselli 2016] Tasselli, L.; Xi, Y.; Zheng, W.; Tennen, R.I.; Odrowaz, Z.; Simeoni, F.; Li, W.; Chua, K.F. SIRT6 deacetylates H3K18Ac at pericentric chromatin to prevent mitotic errors and cellular senescence (2016), Nat. Struct. Mol. Biol., 23, 434-440.
[Liu 2016] Liu, J.; Zheng, W. Cyclic peptide-based potent human SIRT6 inhibitors (2016), Org. Biomol. Chem., 14, 5928-5935.
[Tian 2015] Tian, K.; Liu, Z.; Wang, J.; Xu, S.; You, T.; Liu, P. Sirtuin-6 inhibits cardiac fibroblasts differentiation into myofibroblasts via inactivation of nuclear factor kappaB signaling (2015), Transl. Res., 165, 374-386.
[Cui 2017] Cui, X.; Yao, L.; Yang, X.; Gao, Y.; Fang, F.; Zhang, J.; Wang, Q.; Chang, Y. SIRT6 regulates metabolic homeostasis in skeletal muscle through activation of AMPK (2017), Am. J. Physiol. Endocrinol. Metab., 313, E493-E505 .
[You 2017] You, W.; Rotili, D.; Li, T.M.; Kambach, C.; Meleshin, M.; Schutkowski, M.; Chua, K.F.; Mai, A.; Steegborn, C. Structural basis of sirtuin 6 activation by synthetic small molecules (2017), Angew. Chem. Int. Ed. Engl., 56, 1007-1011 .
[Hong 2020] Hong, J.; Mei, C.; Abbas Raza, S.; Khan, R.; Cheng, G.; Zan, L. SIRT6 cooperates with SIRT5 to regulate bovine preadipocyte differentiation and lipid metabolism via the AMPKalpha signaling pathway (2020), Arch. Biochem. Biophys., 681, 108260 .
[Sun 2019] Sun, S.; Liu, Z.; Feng, Y.; Shi, L.; Cao, X.; Cai, Y.; Liu, B. Sirt6 deacetylase activity regulates circadian rhythms via Per2 (2019), Biochem. Biophys. Res. Commun., 511, 234-238 .
[Kaluski 2017] Kaluski, S.; Portillo, M.; Besnard, A.; Stein, D.; Einav, M.; Zhong, L.; Ueberham, U.; Arendt, T.; Mostoslavsky, R.; Sahay, A.; Toiber, D. Neuroprotective functions for the histone deacetylase SIRT6 (2017), Cell Rep., 18, 3052-3062 .
[Pan 2016] Pan, H.; Guan, Di; Liu, X.; Li, J.; Wang, L.; Wu5, J.; Zhou1, J.; Zhang, W.; Ren, R.; Zhang, W.; Li, Y.; Yang, J.; Hao, Y.; Yuan, T.; Yuan, G.; Wang, H.; Ju, Z.; Mao, Z.; Li, J.; Qu, J.; Tang, F.; Liu, G.-H. SIRT6 safeguards human mesenchymal stem cells from oxidative stress by coactivating NRF2 (2016), Cell Res., 26, 190-205 .
[Jin 2020] Jin, Z.; Xiao, Y.; Yao, F.; Wang, B.; Zheng, Z.; Gao, H.; Lv, X.; Chen, L.; He, Y.; Wang, W.; Lin, R. SIRT6 inhibits cholesterol crystal-induced vascular endothelial dysfunction via Nrf2 activation (2020), Exp. Cell Res., 387, 111744 .
[Sociali 2019a] Sociali, G.; Grozio, A.; Caffa, I.; Schuster, S.; Becherini, P.; Damonte, P.; Sturla, L.; Fresia, C.; Passalacqua, M.; Mazzola, F.; Raffaelli, N.; Garten, A.; Kiess, W.; Cea, M.; Nencioni, A.; Bruzzone, S. SIRT6 deacetylase activity regulates NAMPT activity and NAD(P)(H) pools in cancer cells (2019), FASEB J., 33, 3704-3717 .
[Harlan 2019] Harlan, B.; Pehar, M.; Killoy, K.; Vargas, M. Enhanced SIRT6 activity abrogates the neurotoxic phenotype of astrocytes expressing ALS-linked mutant SOD1 (2019), FASEB J., 33, 7084-7091 .
[Garcia-Peterson 2017] Garcia-Peterson, L.; Ndiaye, M.; Singh, C.; Chhabra, G.; Huang, W.; Ahmad, N. SIRT6 histone deacetylase functions as a potential oncogene in human melanoma (2017), Genes Cancer, 8, 701-712 .
[Ferrer 2018] Ferrer, C.; Alders, M.; Postma, A.; Park, S.; Klein, M.; Cetinbas, M.; Pajkrt, E.; Glas, A.; van Koningsbruggen, S.; Christoffels, V.; Mannens, M.; Knegt, L.; Etchegaray, J.; Sadreyev, R.; Denu, J.; Mostoslavsky, G.; van Maarle, M.; Mostoslavsky, R. An inactivating mutation in the histone deacetylase SIRT6 causes human perinatal lethality (2018), Genes Dev., 32, 373-388 .
[Fan 2019] Fan, Y.; Yang, Q.; Yang, Y.; Gao, Z.; Ma, Y.; Zhang, L.; Liang, W.; Ding, G. Sirt6 suppresses high glucose-induced mitochondrial dysfunction and apoptosis in podocytes through AMPK activation (2019), Int. J. Biol. Sci., 15, 701-713 .
[Klein 2020] Klein, M.A.; Liu, C.; Kuznetsov, V.I.; Feltenberger, J.B.; Tang, W.; Denu, J.M. Mechanism of activation for the sirtuin 6 protein deacylase (2020), J. Biol. Chem., 295, 1385-1399 .
[Zhang 2019] Zhang, Q.; Tu, W.; Tian, K.; Han, L.; Wang, Q.; Chen, P.; Zhou, X. Sirtuin 6 inhibits myofibroblast differentiation via inactivating transforming growth factor-beta1/Smad2 and nuclear factor-kappaB signaling pathways in human fetal lung fibroblasts (2019), J. Cell. Biochem., 120, 93-104 .
[You 2018] You, W.; Steegborn, C. Structural basis of sirtuin 6 inhibition by the hydroxamate trichostatin A implications for protein deacylase drug development (2018), J. Med. Chem., 61, 10922-10928 .
[Cai 2020] Cai, J.; Liu, Z.; Huang, X.; Shu, S.; Hu, X.; Zheng, M.; Tang, C.; Liu, Y.; Chen, G.; Sun, L.; Liu, H.; Liu, F.; Cheng, J.; Dong, Z. The deacetylase sirtuin 6 protects against kidney fibrosis by epigenetically blocking beta-catenin targetgene expression (2020), Kidney Int., 97, 106-118 .
[Han 2019] Han, L.; Jia, L.; Wu, F.; Huang, C. Sirtuin6 (SIRT6) promotes the EMT of hepatocellular carcinoma by stimulating autophagic degradation of E-cadherin (2019), Mol. Cancer Res., 17, 2267-2280 .
[Sociali 2019b] Sociali, G.; Liessi, N.; Grozio, A.; Caffa, I.; Parenti, M.; Ravera, S.; Tasso, B.; Benzi, A.; Nencioni, A.; Del Rio, A.; Robina, I.; Millo, E.; Bruzzone, S. Differential modulation of SIRT6 deacetylase and deacylase activities by lysine-based small molecules (2019), Mol. Divers., 24, 655-671 .
[Hu 2018] Hu, J.; Deng, F.; Hu, X.; Zhang, W.; Zeng, X.; Tian, X. Histone deacetylase SIRT6 regulates chemosensitivity in liver cancer cells via modulation of FOXO3 activity (2018), Oncol. Rep., 40, 3635-3644 .
[Chang 2020] Chang, A.; Ferrer, C.; Mostoslavsky, R. SIRT6, a mammalian deacylase with multitasking abilities (2020), Physiol. Rev., 100, 145-169 .
[Samant 2017] Samant, S.; Kanwal, A.; Pillai, V.; Bao, R.; Gupta, M. The histone deacetylase SIRT6 blocks myostatin expression and development of muscle atrophy (2017), Sci. Rep., 7, 11744 .
[Gao 2018] Gao, Y.; Tan, J.; Jin, J.; Ma, H.; Chen, X.; Leger, B.; Xu, J.; Spagnol, S.; Dahl, K.; Levine, A.; Liu, Y.; Lan, L. SIRT6 facilitates directional telomere movement upon oxidative damage (2018), Sci. Rep., 8, 5407 .